RPP38-DT (Homo sapiens): relations recorded in Comparative Toxicogenomics Database

RPP38-DT is affected by BKM120 [PMID 36139627]; S-(1,2-dichlorovinyl)-L-cysteine [PMID 35811015]; aristolochic acid A [PMID 33212167]; dimethyl sulfoxide [PMID 24834073]; lipopolysaccharide [PMID 35811015]; pentanal [PMID 26079696]; rotenone [PMID 29955902]; silicon dioxide [PMID 23806026]; sotorasib [PMID 36139627]; sunitinib [PMID 31533062]; trametinib [PMID 36139627].